# penicillin-binding protein 4B
KEGG ortholog K21468
Symbol: pbpI

Functional classification
  KEGG Orthology (KO) > Brite Hierarchies > Protein families: metabolism > Peptidoglycan biosynthesis and degradation proteins
  Peptidoglycan biosynthesis and degradation proteins > Peptidoglycan biosynthesis and degradation > DD-Transpeptidase (Class B PBP)

Genes in model organisms
  Bacillus subtilis subsp. subtilis 168: pbpI

Cross-references
  COG: COG0768
  GO: 0008658

References
  Wei Y et al. A mother cell-specific class B penicillin-binding protein, PBP4b, in Bacillus subtilis. J Bacteriol 186:258-61 (2004) PMID:14679248
